# Manninotriose + H2O <=> D-Galactose + Melibiose
KEGG reaction R06096

Equation:
Manninotriose + H2O <=> D-Galactose + Melibiose

Compounds:
H2O (C00001, H2O)
D-Galactose (C00124, C6H12O6)

Enzymes:
alpha-galactosidase (EC 3.2.1.22)

Comment:
Same as: R05549
